One subsystem of OptFlux repository model iAbaylyiV4, a genome-scale metabolic model of Acinetobacter baylyi ADP1: 1 reaction and 1 gene.
The model file names no subsystems; reactions are grouped by the subsystem or pathway that their identifiers have in BiGG, VMH, KEGG or MetaCyc, so a group may be only a fragment of its pathway.

1. protoheme ix farnesyltransferase
   protoheme + trans, trans-farnesyl diphosphate + h2o ⇌ heme o + pyrophosphate  (cytosol)
   Genes: cyoE [ACIAD2429]

Subsystem: heme a biosynthesis